Equation: calcidiol + 2 reduced [2Fe-2S]-[ferredoxin] + O2 + 2 H(+) = calcitriol + 2 oxidized [2Fe-2S]-[ferredoxin] + H2O
Left side:
- calcidiol: CHEBI:17933; formula C27H44O2, charge 0; SMILES C=C1CC[C@H](O)C/C1=C/C=C1\CCC[C@]2(C)[C@@H]([C@H](C)CCCC(C)(C)O)CC[C@@H]12
- O2 [dioxygen]: CHEBI:15379; formula O2, charge 0; SMILES O=O
- 2 x reduced [2Fe-2S]-[ferredoxin]: GENERIC:10001; reactive part [2Fe-2S](1+) (CHEBI:33738)
- 2 x H(+) [hydron]: CHEBI:15378; formula H, charge 1; SMILES [H+]
Right side:
- calcitriol: CHEBI:17823; formula C27H44O3, charge 0; SMILES C=C1/C(=C\C=C2/CCC[C@]3(C)[C@@H]([C@H](C)CCCC(C)(C)O)CC[C@@H]23)C[C@@H](O)C[C@@H]1O
- H2O [water]: CHEBI:15377; formula H2O, charge 0; SMILES O
- 2 x oxidized [2Fe-2S]-[ferredoxin]: GENERIC:10000; reactive part [2Fe-2S](2+) (CHEBI:33737)
Reaction SMILES (left to right): [H][C@@]12CC[C@]([H])([C@H](C)CCCC(C)(C)O)[C@@]1(C)CCC/C2=C\C=C1\C[C@@H](O)CCC1=C.S1[Fe]S[Fe+]1.S1[Fe]S[Fe+]1.O=O.[H+].[H+]>>[H][C@@]12CC[C@]([H])([C@H](C)CCCC(C)(C)O)[C@@]1(C)CCC/C2=C\C=C1\C[C@@H](O)C[C@H](O)C1=C.S1[Fe+]S[Fe+]1.S1[Fe+]S[Fe+]1.[H]O[H]
Status: approved, chemically balanced.

Enzymes curated in Swiss-Prot (1 proteins, 1 organisms):
- Streptomyces griseolus: cyp105A1 (P18326; experimental; PMID:15207715, PMID:18314962, PMID:18937506)

Literature: PMID:15207715, PMID:18937506, PMID:18314962

Enzyme classification: EC 1.14.15.22, vitamin D 1,25-hydroxylase
Cross-references: MetaCyc RXN-18215; KEGG R11459
Rhea entry RHEA:50700.
